Level of organisation: Individual
Upstream events: Antagonism, Androgen receptor; Decrease, androgen receptor activation; Decrease, intratesticular testosterone levels; Decrease, circulating testosterone levels
Taxa (evidence): rats (high), mouse (high)
Life stages: Birth to < 1 month (high)
Sex: Male (high)

Name: Nipple retention (NR), increased
Key event 1786, AOP-Wiki

Part of:
- Androgen receptor (AR) antagonism leading to nipple retention (NR) in male (mammalian) offspring (AOP 344, as adverse outcome)
- Decreased testosterone synthesis leading to increased nipple retention (NR) in male (rodent) offspring (AOP 575, as adverse outcome)
- 5α-reductase inhibition leading to increased nipple retention (NR) in male (rodent) offspring (AOP 576, as adverse outcome)

How it works:
In common laboratory strains of rats and mice, females typically have 6 (rats) or 5 (mice) pairs of nipples along the bilateral milk lines. In contrast, male rats and mice do not have nipples. This is unlike e.g., humans where both sexes have 2 nipples (Schwartz et al., 2021).
In laboratory rats, high levels of dihydrotestosterone (DHT) induce regression of the nipples in males (Imperato-McGinley & Gautier, 1986; Kratochwil, 1977; Kratochwil & Schwartz, 1976). Females, in the absence of this DHT surge, retain their nipples. This relationship has also been shown in numerous rat studies with perinatal exposure to anti-androgenic chemicals (Schwartz et al., 2021). Hence, if juvenile male rats and mice possess nipples, it is considered a sign of perturbed androgen action early in life.
This KE was first published by Pedersen et al (2022).

How it is measured or detected:
Nipple retention (NR) is visually assessed, ideally on postnatal day (PND) 12/13 (OECD, 2018; Schwartz et al., 2021). However, PND 14 is also an accepted stage of examination (OECD, 2013). Depending on animal strain, the time when nipples become visible can vary, but the assessment of NR in males should be conducted when nipples are visible in their female littermates (OECD, 2013).
Nipples are detected as dark spots (or shadows) called areolae, which resemble precursors to a nipple rather than a fully developed nipple. The dark area may or may not display a nipple bud (Hass et al., 2007). Areolae typically emerge along the milk lines of the male pups corresponding to where female pups display nipples. Fur growth may challenge detection of areolae after PND 14/15. Therefore, the NR assessment should be conducted prior to excessive fur growth. Ideally, all pups in a study are assessed on the same postnatal day to minimize variation due to maturation level (OECD, 2013).
NR is occasionally observed in controls. Hence, accurate assessment of NR in controls is needed to detect substance-induced effects on masculine development (Schwartz et al., 2021). It is recommended by the OECD guidance documents 43 and 151 to record NR as a quantitative number rather than a qualitative measure (present/absent or yes/no response). This allows for more nuanced analysis of results, e.g., high control values may be recognized (OECD, 2013, 2018). Studies reporting quantitative measures of NR are therefore considered stronger in terms of weight of evidence.
A major challenge with using NR as a biomarker is the subjectivity of the measurement. In juvenile rat pups, nipples are only present as areolae, i.e., dark shadows with or without a nipple bud. This means that the experience of the personnel assessing the presence and number of areolae/nipples can influence the results. Furthermore, the results are likely prone to larger variation if several assessors are used to record NR within the same study. To minimise these sources of uncertainty, assessors must be trained to recognise areolae and not look for fully developed nipples. Moreover, the number of assessors should be limited to one or two, and they should always be blinded to exposure groups

Taxonomic applicability:
The applicability domain of NR is limited to male laboratory strains of rats and mice from birth to juvenile age.

References:
Hass, U., Scholze, M., Christiansen, S., Dalgaard, M., Vinggaard, A. M., Axelstad, M., Metzdorff, S. B., & Kortenkamp, A. (2007). Combined exposure to anti-androgens exacerbates disruption of sexual differentiation in the rat. Environmental Health Perspectives, 115(suppl 1), 122–128.
Imperato-McGinley, J., Binienda, Z., Gedney, J., & Vaughan, E. D. (1986). Nipple Differentiation in Fetal Male Rats Treated with an Inhibitor of the Enzyme 5α-Reductase: Definition of a Selective Role for Dihydrotestosterone. Endocrinology, 118(1), 132–137.
Kratochwil, K. (1977). Development and Loss of Androgen Responsiveness in the Embryonic Rudiment of the Mouse Mammary Gland. DEVELOPMENTAL BIOLOGY, 61, 358–365.
OECD. (2008). Guidance document 43 on mammalian reproductive toxicity testing and assessment. Environment, Health and Safety Publications, 16(43).
OECD. (2013). Guidance document supporting OECD test guideline 443 on the extended one-generation reproductive toxicity test. Environment, Health and Safety Publications, 10(151).
OECD. (2016a). Test Guideline 421: Reproduction/Developmental Toxicity Screening Test. OECD Guidelines for the Testing of Chemicals, 421. http://www.oecd.org/termsandconditions/
OECD. (2016b). Test Guideline 422: Combined Repeated Dose Toxicity Study with the Reproduction/Developmental Toxicity Screening Test. OECD Guidelines for the Testing of Chemicals, 422. http://www.oecd.org/termsandconditions/
OECD. (2018). Test Guideline 443: Extended one-generation reproductive toxicity study. OECD Guidelines for the Testing of Chemicals, 443. http://www.oecd.org/termsandconditions/
Pedersen, E. B., Christiansen, S., & Svingen, T. (2022). AOP key event relationship report: Linking androgen receptor antagonism with nipple retention. Current Research in Toxicology, 3, 100085.
Schwartz, C. L., Christiansen, S., Hass, U., Ramhøj, L., Axelstad, M., Löbl, N. M., & Svingen, T. (2021). On the Use and Interpretation of Areola/Nipple Retention as a Biomarker for Anti-androgenic Effects in Rat Toxicity Studies. Frontiers in Toxicology, 3, 730752.